MNXR155317: Octadecanoyl-CoA 9-desaturase

Reaction: octadecanoyl-CoA + 2 Ferrocytochrome b5 + O2 = (9Z)-octadecenoyl-CoA + 2 Ferricytochrome b5 + 2 H2O
Not balanced or not checked.

The same reaction in each source database:
- BiGG COA181_9Z_9DS_c (Octadecanoyl-CoA 9-desaturase): 2 H2O H2O + Octadecenoyl-CoA (n-C18:1CoA) + 2 Ferricytochrome b5 = 2 H+ + O2 O2 + 2 Ferrocytochrome b5 + Octadecanoyl-coa
